# C1qb
Organism: Mus musculus
Protein name: Complement C1q subcomponent subunit B

Receptors in cell-cell communication lists:
- Lrp1 (Prolow-density lipoprotein receptor-related protein 1): listed by Baccin 2020, Cain 2020, ConnectomeDB2025, LIANA mouse consensus, Skelly 2018; inferred from the human pair; secreted ligand; curators' verdict: not expressed; PMID 11560994
- Adcy5 (Adenylate cyclase type 5): listed by ConnectomeDB2025; inferred from the human pair; PMID 32894219
- Adgrb1 (Adhesion G protein-coupled receptor B1): listed by ConnectomeDB2025; inferred from the human pair; PMID 32894219
- C1qbp (Complement component 1 Q subcomponent-binding protein, mitochondrial): listed by LIANA mouse consensus
- Cd44 (CD44 antigen): listed by ConnectomeDB2025; inferred from the human pair; PMID 32894219
- Gpr62 (G protein-coupled receptor 62): listed by ConnectomeDB2025; inferred from the human pair; PMID 32894219
- Lair1 (Leukocyte-associated immunoglobulin-like receptor 1): listed by ConnectomeDB2025; inferred from the human pair; PMID 28325905
- Met (Hepatocyte growth factor receptor): listed by ConnectomeDB2025; inferred from the human pair; PMID 32894219